Curated chemical-gene interactions, Comparative Toxicogenomics Database
Organism: Rattus norvegicus

Interactions in context:
- the compound inhibits the reaction [SLC29A1 protein results in increased uptake of Uridine] (PMID 9353301)

Effects on cell and tissue processes:
- Colforsin inhibits the reaction [the compound results in increased apoptotic process], in Muscle, Smooth, Vascular, Cells (PMID 12766480)
- Ouabain inhibits the reaction [the compound results in increased apoptotic process], in Muscle, Smooth, Vascular, Cells (PMID 12766480)
- the compound results in increased apoptotic process, in Muscle, Smooth, Vascular, Cells (PMID 12766480)
- [Glycine co-treated with Adenosine co-treated with the compound] inhibits the reaction [Folic Acid deficiency results in decreased cell population proliferation], in Embryo, Mammalian, Telencephalon, Neurons, Cell Line (PMID 20534379)
- [Indomethacin affects deoxyribonucleoside metabolic process] which results in decreased abundance of the compound, in Urine (PMID 36868495)

Compound: Thymidine (MeSH D013936)
